SC 58560
organism not stated, Comparative Toxicogenomics Database, MeSH C404729

SC 58560 results in decreased activity of protein:
- PTGS1 (PMID 10484518)
